Pathway figure: Studying the efficacy of JBOL volatile components in idiopathic pulmonary fibrosis (IPF) using GC-MS and network pharmacology
Paper: Studying the efficacy of JBOL volatile components in idiopathic pulmonary fibrosis (IPF) using GC-MS and network pharmacology. Aijun Zhang, et al. Sci Rep. 2025;15(NA). PMC12003768, F5
Possible Homo sapiens genes, matched automatically to the figure's text: NOX4, RBP4, SRC, GSTP1, RNASE3, HCK, NOS2, GABRA1, BRAF, NR1H4, MMP7, PGF, HSP90AA1, RPS6KB1, CCR5, PTPRO, TLR9, DUSP6, PDGFRA, STAT3, MAPK1, F2R, PPARG, CXCR1, PDE4B, CFTR, ALOX5, MMP8, GC, SLC6A4, F2, AGTR1, EGFR, PTK2, PDGFRB, HMGCR, GSTM1, KIT, PLAU, CHIT1, F3, TEK, ICAM1, PLAT, MAPT, RAF1, CCND1, CTSG, HTR2A, AKT1, IL2, ALK, S100A9, PDE4A, MIF, VCAM1, PTPN22, MAP3K8, CDC42, FLT1, CCR2, NFKB1, MAPK14, IGF1R, MMP12, MMP13, MDM2, PIK3CA, CYP2A6, BMP2, NOS1, ELANE, CYP2C9, BMP1, EDNRA, TERT, VDR, ALB, LCN2, FGFR1, PLA2G2A, ACE, ERBB2, MAP2K1, PTGS2, SCN5A, CASP3, MMP1, PTGIR, NFE2L2, MMP9, ABCB1, TTR, ECE1, MMP3, MYLK, SELE, SHH, PLG, MPO, TOP2A, JAK2, PDE5A, AR, BCL2, VCP, ENPP2, ASAH1, FLT4, TRPC6, ADAM17, XDH, TUBB3, MME, CASP1, MEN1, CHRM3, ESR1, HRAS, PRKCD, REN, TYMS, PRSS1, CTRC, NOS3, PIK3CG, IGF1, RORB, NR3C1, IL1B, PTPN11, TNNC1, PRKCA, CYP1A1, SERPINE1, CMA1, HMOX1

Caption: Ingredient-target-pathway network (Rhomboid: active component; rectangle: target; triangle: signaling pathway)
